superpathway of heparan sulfate biosynthesis

Organisms with evidence: Homo sapiens
Source: MetaCyc
The source copy stores no step order; order and directions below are inferred from shared metabolites.

Identifier: PWY-6564
Pathway class: Glycosaminoglycan Biosynthesis
Sub-pathways: glycosaminoglycan-protein linkage region biosynthesis; heparan sulfate biosynthesis
Expected taxonomic range: Metazoa

Reactions in order:
1. UDP-α-D-xylose + a [protein]-L-serine => a 3-O-(β-D-xylosyl)-L-seryl-[protein] + UDP + H+ (EC 2.4.2.26; 2.4.2.26-RXN)
   enzyme: protein xylosyltransferase [Homo sapiens], encoded by XYLT1 (Q86Y38); inhibited by heparin (noncompetitive); located in endoplasmic reticulum membrane
   enzyme: protein xylosyltransferase [Homo sapiens], encoded by XYLT2 (UNQ3058/PRO9878)
2. UDP-α-D-galactose + a 3-O-(β-D-xylosyl)-L-seryl-[protein] => a 3-O-[β-D-galactosyl-(1→4)-β-D-xylosyl]-L-seryl-[protein] + H+ + UDP (EC 2.4.1.133; 2.4.1.133-RXN)
   enzyme: UDP-galactose:β-xylose β-1,4-galactosyltransferase [Homo sapiens], encoded by B4GALT7 (UNQ748/PRO1478); cofactors: Mn2+; located in Golgi membrane
3. UDP-α-D-galactose + a 3-O-[β-D-galactosyl-(1→4)-β-D-xylosyl]-L-seryl-[protein] => a 3-O-[β-D-galactosyl-(1→3)-β-D-galactosyl-(1→4)-β-D-xylosyl]-L-seryl-[protein] + UDP + H+ (EC 2.4.1.134; 2.4.1.134-RXN)
   enzyme: galactosylxylosylprotein 3-β-galactosyltransferase [Homo sapiens], encoded by B3GALT6 (Q96L58); cofactors: Mn2+; located in Golgi membrane
4. UDP-α-D-glucuronate + a 3-O-[β-D-galactosyl-(1→3)-β-D-galactosyl-(1→4)-β-D-xylosyl]-L-seryl-[protein] => UDP + a 3-O-[β-D-GlcA-(1→3)-β-D-Gal-(1→3)-β-D-Gal-(1→4)-β-D-Xyl]-L-seryl-[protein] + H+ (EC 2.4.1.135; 2.4.1.135-RXN)
   enzyme: galactosylgalactosylxylosylprotein 3-β-glucuronosyltransferase [Homo sapiens], encoded by B3GAT1 (Q9P2W7), B3GAT2 (Q9NPZ5), B3GAT3 (O94766)
5. UDP-N-acetyl-α-D-glucosamine + a 3-O-[β-D-GlcA-(1→3)-β-D-Gal-(1→3)-β-D-Gal-(1→4)-β-D-Xyl]-L-seryl-[protein] => a 3-O-[α-D-GlcNAc-(1→4)-β-D-GlcA-(1→3)-β-D-Gal-(1→3)-β-D-Gal-(1→4)-β-D-Xyl]-L-seryl-[protein] + H+ + UDP (EC 2.4.1.223; 2.4.1.223-RXN)
   enzyme: glucuronyl-galactosyl-proteoglycan 4-alpha-N-acetylglucosaminyltransferase [Homo sapiens], encoded by EXTL3 (O43909)
   enzyme: glucuronyl-galactosyl-proteoglycan 4-α-N-acetylglucosaminyltransferase [Homo sapiens], encoded by EXTL2 (Q9UBQ6)
6. UDP-α-D-glucuronate + a 3-O-[α-D-GlcNAc-(1→4)-β-D-GlcA-(1→3)-β-D-Gal-(1→3)-β-D-Gal-(1→4)-β-D-Xyl]-L-seryl-[protein] => a 3-O-[β-D-GlcA-(1→3)-α-D-GlcNAc-(1→4)-β-D-GlcA-(1→3)-β-D-Gal-(1→3)-β-D-Gal-(1→4)-β-D-Xyl]-L-seryl-[protein] + UDP + H+ (EC 2.4.1.225; 2.4.1.225-RXN)
   enzyme: N-acetylglucosaminyl-proteoglycan 4-β-glucuronosyltransferase [Homo sapiens], encoded by EXT2 (Q93063) + EXT1 (Q16394)
7. UDP-N-acetyl-α-D-glucosamine + a 3-O-[β-D-GlcA-(1→3)-α-D-GlcNAc-(1→4)-β-D-GlcA-(1→3)-β-D-Gal-(1→3)-β-D-Gal-(1→4)-β-D-Xyl]-L-seryl-[protein] => a 3-O-[α-D-GlcNAc-(1→4)-β-D-GlcA-(1→3)-α-D-GlcNAc-(1→4)-β-D-GlcA-(1→3)-β-D-Gal-(1→3)-β-D-Gal-(1→4)-β-D-Xyl]-L-seryl-[protein] + UDP + H+ (EC 2.4.1.224; 2.4.1.224-RXN)
   enzyme: glucuronosyl-N-acetylglucosaminyl-proteoglycan 4-α-N-acetylglucosaminyltransferase [Homo sapiens], encoded by EXT2 (Q93063) + EXT1 (Q16394)
   enzyme: N-acetylglucosaminyl-proteoglycan 4-β-glucuronosyltransferase [Homo sapiens], encoded by EXTL1 (Q92935)
8. heparosan-[core protein] => a [heparan sulfate]-α-L-iduronate (EC 5.1.3.17; 5.1.3.17-RXN)
   enzyme: heparosan-N-sulfate-glucuronate 5-epimerase [Homo sapiens], encoded by GLCE; located in Golgi membrane
9. a [heparan sulfate]-α-L-iduronate + H2O => a [heparan sulfate]-α-D-glucosamine + acetate + H+ (EC 3.1.1.-; RXN-11557)
   enzyme: heparan sulfate N-deacetylase [Homo sapiens], encoded by NDST4 (Q9H3R1), NDST3 (UNQ2544/PRO4998), NDST2 (P52849)
   enzyme: heparan sulfate N-deacetylase [Homo sapiens], encoded by NDST1 (P52848); located in Golgi membrane
10. a [heparan sulfate]-α-D-glucosamine + 3'-phosphoadenylyl-sulfate => a [heparan sulfate]-α-D-N-sulfoglucosamine + adenosine 3',5'-bisphosphate (EC 2.8.2.8; HEPARITIN-SULFOTRANSFERASE-RXN)
   enzyme: heparan sulfate N-sulfotransferase [Homo sapiens], encoded by NDST1 (P52848); located in Golgi membrane
   enzyme: heparan sulfate N-sulfotransferase [Homo sapiens], encoded by NDST4 (Q9H3R1), NDST3 (UNQ2544/PRO4998), NDST2 (P52849)
11. a [heparan sulfate]-α-D-N-sulfoglucosamine + 3'-phosphoadenylyl-sulfate => a [heparan sulfate]-α-D-N-sulfoglucosamine 6-O-sulfate + adenosine 3',5'-bisphosphate + H+ (EC 2.8.2.-; RXN-11562)
   enzyme: [heparan-sulfate]-6-O-sulfotransferase [Homo sapiens], encoded by HS6ST1 (O60243); activated by Protamines; inhibited by L-dithiothreitol; located in Golgi membrane
   enzyme: [heparan-sulfate]-6-O-sulfotransferase, gene not recorded (protein [heparan-sulfate]-6-O-sulfotransferase 2)
   enzyme: [heparan-sulfate]-6-O-sulfotransferase [Homo sapiens], encoded by HS6ST3 (Q8IZP7), HS6ST2; located in Golgi membrane
12. a [heparan sulfate]-α-D-N-sulfoglucosamine 6-O-sulfate + 3'-phosphoadenylyl-sulfate => a [heparan sulfate]-α-D-N-sulfoglucosamine 3,6-O-bissulfate + adenosine 3',5'-bisphosphate + H+ (EC 2.8.2.-; RXN-11563)
   enzyme: [heparan sulfate]-α-D-N-sulfoglucosamine-6-O-sulfate 3-O-sulfotransferase [Homo sapiens], encoded by HS3ST1 (O14792); located in Golgi lumen
13. a [heparan sulfate]-α-D-N-sulfoglucosamine + 3'-phosphoadenylyl-sulfate => a [heparan sulfate]-α-D-N-sulfoglucosamine 3-O-sulfate + adenosine 3',5'-bisphosphate + H+ (EC 2.8.2.29; 2.8.2.29-RXN)
   enzyme: [heparan sulfate]-glucosamine 3-O-sulfotransferase [Homo sapiens], encoded by HS3ST2 (UNQ2442/PRO5004); located in Golgi membrane
   follows step 10
14. a [heparan sulfate]-α-D-N-sulfoglucosamine + 3'-phosphoadenylyl-sulfate => a [heparan sulfate]-α-D-N-sulfoglucosamine 3-O-sulfate + adenosine 3',5'-bisphosphate + H+ (EC 2.8.2.23; 2.8.2.23-RXN)
   enzyme: [heparan sulfate]-α-D-N-sulfoglucosamine 3-O-sulfotransferase [Homo sapiens], encoded by HS3ST1 (O14792); located in Golgi lumen
   follows step 10
15. a [heparan sulfate]-α-L-iduronate + 3'-phosphoadenylyl-sulfate => a [heparan-sulfate]-2-O-sulfo-α-L-iduronate + adenosine 3',5'-bisphosphate + H+ (EC 2.8.2.-; RXN-11558)
   enzyme: [heparan sulfate]-α-L-iduronate-2-O-sulfotransferase [Homo sapiens], encoded by HS2ST1 (Q7LGA3)
   enzyme: [heparan sulfate]-uronosyl-2-O-sulfotransferase [Homo sapiens], encoded by HS2ST1 (O75036); located in Golgi membrane
   follows step 8
16. a [heparan-sulfate]-2-O-sulfo-α-L-iduronate + 3'-phosphoadenylyl-sulfate => a [heparan sulfate]-α-D-glucosamine 3-sulfate + adenosine 3',5'-bisphosphate + H+ (EC 2.8.2.30; 2.8.2.30-RXN)
   enzyme: [heparan sulfate]-glucosamine 3-O-sulfotransferase [Homo sapiens], encoded by HS3ST3B1 (Q9Y662), HS3ST3A1 (UNQ2551/PRO6180); located in Golgi membrane

Genes (25): XYLT1, XYLT2, B4GALT7, B3GALT6, B3GAT1, B3GAT2, B3GAT3, EXTL3, EXTL2, EXT2, EXT1, EXTL1, GLCE, NDST4, NDST3, NDST2, NDST1, HS6ST1, HS6ST3, HS6ST2, HS3ST1, HS3ST2, HS2ST1, HS3ST3B1, HS3ST3A1
